MNXR176231: RXN-11957.c

Reaction: 4alpha-formyl-5alpha-cholest-7,24-dien-3beta-ol (MNXM10254) + FERROCYTOCHROME-B5 (MNXM726613) + NAD(+) (MNXM8) + 2 H2O (WATER) = 4alpha-methylhydroxy-5alpha-cholest-7,24-dien-3beta-ol (MNXM10261) + NADH (MNXM10) + FERRICYTOCHROME-B5 (MNXM726595) + O2 (MNXM735438)
Not balanced or not checked.
Compounds:
- 4alpha-formyl-5alpha-cholest-7,24-dien-3beta-ol (MNXM10254; metacycM:CPD-23714), C28H44O2, charge 0, SMILES CC(C)=CCC[C@@H](C)[C@H]1CC[C@H]2C3=CC[C@H]4[C@H](C=O)[C@@H](O)CC[C@]4(C)[C@H]3CC[C@]12C
- FERROCYTOCHROME-B5 (MNXM726613; seedM:cpd27031), C34H30FeN4O4*, charge -2, SMILES [*][Fe-2]123N4C5=CC6=C(C=C)C(C)=C(C=C7C(C)=C(CCC(=O)[O-])C(=[N+]71)[CH+]C1=C(CCC(=O)[O-])C(C)=C(C=C4C(C=C)=C5C)N12)N63
- NAD(+) (MNXM8; chebi:57540), C21H26N7O14P2, charge -1, SMILES NC(=O)C1=CC=C[N+]([C@@H]2O[C@H](COP(=O)([O-])OP(=O)([O-])OC[C@H]3O[C@@H](N4C=NC5=C4N=CN=C5N)[C@H](O)[C@@H]3O)[C@@H](O)[C@H]2O)=C1
- H2O (WATER; mnx:WATER), H2O, charge 0, SMILES [H]O[H]
- 4alpha-methylhydroxy-5alpha-cholest-7,24-dien-3beta-ol (MNXM10261; metacycM:CPD-23713), C28H46O2, charge 0, SMILES CC(C)=CCC[C@@H](C)[C@H]1CC[C@H]2C3=CC[C@H]4[C@H](CO)[C@@H](O)CC[C@]4(C)[C@H]3CC[C@]12C
- NADH (MNXM10; chebi:57945), C21H27N7O14P2, charge -2, SMILES NC(=O)C1=CN([C@@H]2O[C@H](COP(=O)([O-])OP(=O)([O-])OC[C@H]3O[C@@H](N4C=NC5=C4N=CN=C5N)[C@H](O)[C@@H]3O)[C@@H](O)[C@H]2O)C=CC1
- FERRICYTOCHROME-B5 (MNXM726595; seedM:cpd27029), C34H30FeN4O4*, charge -1, SMILES [*][Fe-]123N4C5=CC6=C(C=C)C(C)=C(C=C7C(C)=C(CCC(=O)[O-])C(=[N+]71)[CH+]C1=C(CCC(=O)[O-])C(C)=C(C=C4C(C=C)=C5C)N12)N63
- O2 (MNXM735438; chebi:15379), O2, charge 0, SMILES O=O
EC numbers: 1.14.13.-

The same reaction in each source database:
- ModelSEED rxn22270 (RXN-11957.c): NADH + O2 + H+ + 4alpha-hydroxymethyl-5alpha-cholesta-7,24-dien-3beta-ol + FERRICYTOCHROME-B5 = 2 H2O + NAD + 4alpha-formyl-5alpha-cholesta-7,24-dien-3beta-ol + FERROCYTOCHROME-B5
